Pathway figure: Autophagy inhibition and microRNA-199a-5p upregulation in paclitaxel-resistant A549/T lung cancer cells
Paper: Autophagy inhibition and microRNA-199a-5p upregulation in paclitaxel-resistant A549/T lung cancer cells. Tianjiao Zeng, et al. Oncol Rep. 2021 Jul;46(1):149. PMC8185510, F6
Automatic matches of the figure's words to Homo sapiens gene names (unchecked): MTOR, EEF2K, ATG5

Caption: miR-199a-5p inhibits autophagy and targets p62 to desensitize tumor cells to chemotherapeutic drugs. PTX stimulation may enhance the expression levels of miR-199a-5p, which may activate the PI3K/Akt/mTOR pathway and induce eEF2K expression to negatively regulate autophagy initiation. Furthermore, elevation of miR-199a-5p may attenuate ATG5 expression and disrupt the elongation of autophagosome membrane to inhibit autophagy. In addition, miR-199a-5p may directly target p62 mRNA, leading to degradation and low p62 protein levels. The deficiency of p62 may inhibit autophagy by downregulating the LC3 protein levels to induce multidrug resistance. miR, microRNA; PTX, paclitaxel; eEF2K, eukaryotic elongation factor 2 kinase; ATG5, autophagy-related 5.
